MNXR102524: Phosphatidylglycerol transport via ABC system (n-C18:1, periplasm)

Reaction: H(+) (MNXM1) [side 1] + ADP (MNXM40333) [side 1] + Phosphatidylglycerol (dioctadec-11-enoyl, n-C18:1) (MNXM731815) [side 2] + phosphate (MNXM9) [side 1] = ATP (MNXM3) [side 1] + Phosphatidylglycerol (dioctadec-11-enoyl, n-C18:1) (MNXM731815) [side 1] + H2O (WATER) [side 1]
Mass and charge balanced. Transport between compartments.

The same reaction in each source database:
- BiGG PG181abcpp (Phosphatidylglycerol transport via ABC system (n-C18:1, periplasm)): ADP C10H12N5O10P2 [cytosol] + H+ [cytosol] + Phosphate [cytosol] + Phosphatidylglycerol (dioctadec-11-enoyl, n-C18:1) [periplasm] = ATP C10H12N5O13P3 [cytosol] + H2O H2O [cytosol] + Phosphatidylglycerol (dioctadec-11-enoyl, n-C18:1) [cytosol]
